Possible Homo sapiens genes, matched automatically to the figure's text: TRADD, TRAF2, TAB2, TAB1

Caption: TNFα-mediated transient IKK activation pathways. (A) Signaling pathways to full IKK activation. Upon ligation, TNFR1 recruits TRADD, RIP1, TRAF2, and cIAP1/2. TRAF2 and cIAP1/2, in conjunction with UbcH5, catalyze RIP1 ubiquitination through linear (M1-pUb) and K63 linkages (K63-pUb), and also undergo autoubiquitination through K63-linkage. K63-pUb recruits the TAK1-TAB1-TAB2 complex, and M1-pUb recruits the IKKα-IKKβ-NEMO complex, leading to TAK1-mediated activation of the early phase of IKK. Thereafter, K63-pUb recruits the HOIL-1L–HOIP complex, which in turn recruits and catalyzes linear ubiquitination of NEMO, leading to more IKK recruitment and full activation of IKK. Such full IKK activation is required for the efficient expression of NF-κB target genes. (B) RIP1-independent pathway to delayed IKK activation. RIP1 protein is not detectable in embryonic hepatocytes. As a result, upon TNFR1 ligation, receptor-recruited TRAF2 and cIAP1/2 undergo increased autoubiquitination through K63 and K48 linkages. The K63-pUb chains then recruit the TAK1-TAB1-TAB2 and HOIP–HOIL-1 complexes, leading to activation of the delayed phase of IKK. Such delayed IKK activation is sufficient for induction of some NF-κB target genes (e.g., IκBα and IP-10).
Paper: TNFR1 Signaling Kinetics: Spatiotemporal Control of Three Phases of IKK activation by Posttranslational Modification. Lauren M. Workman, et al. Cell Signal. ;25(8):10.1016/j.cellsig.2013.04.005. PMC3824607, F1
Pathway figure: TNFAlpha-mediated transient IKK activation pathways
